Mast/stem cell growth factor receptor (gene KIT, UniProt P10721, HMDBP01513, locus 4q11-q12); also called CD117 antigen, Proto-oncogene c-Kit, SCFR, Tyrosine-protein kinase Kit

Organism: Homo sapiens
Type: enzyme
EC: 2.7.10.1
Location: Membrane; Single-pass type I membrane protein
General function: Involved in protein kinase activity
Specific function: This is the receptor for stem cell factor (mast cell growth factor). It has a tyrosine-protein kinase activity. Binding of the ligands leads to the autophosphorylation of KIT and its association with substrates such as phosphatidylinositol 3-kinase (Pi3K)
Domains: Pkinase_Tyr (PF07714), ig (PF00047)

Associated metabolites
Adenosine triphosphate; ADP; Sorafenib (PMID 17545544, 17102120, 17229632, 17272980, 17178882); N-desmethylimatinib (PMID 16865565, 16087693, 17458563, 17369583, 17559139); Dasatinib (PMID 16397263, 16434489, 17351742); Sunitinib (PMID 12748309, 12873999, 17545799, 14753710, 17367763, 11752352); Nilotinib (PMID 17699867); Diacylglycerol

Gene Ontology
Component: integral to membrane; intrinsic to membrane; cell part; membrane part; membrane
Function: catalytic activity; transmembrane receptor protein tyrosine kinase activity; protein tyrosine kinase activity; protein kinase activity; purine nucleoside binding; binding; adenyl nucleotide binding; nucleoside binding; protein binding; atp binding; adenyl ribonucleotide binding; transferase activity; transferase activity, transferring phosphorus-containing groups; kinase activity
Process: metabolic process; enzyme linked receptor protein signaling pathway; transmembrane receptor protein tyrosine kinase signaling pathway; cell proliferation; protein amino acid phosphorylation; phosphorus metabolic process; phosphorylation; cell surface receptor linked signaling pathway; signaling pathway; signaling; cellular metabolic process; phosphate metabolic process

References
PMID 14702039, PMID 15815621, PMID 19369195, PMID 18083107, PMID 16335952, PMID 17344846, PMID 16175573, PMID 9027509, PMID 2448137, PMID 1279499, PMID 7506248, PMID 10397721, PMID 11018522, PMID 12444928, PMID 1376329, PMID 1370874, PMID 1717985, PMID 7691885, PMID 7687267, PMID 8680409, PMID 9029028, PMID 9450866, PMID 9657776, PMID 9699740, PMID 9697690, PMID 9438854, PMID 10362788, PMID 9990072, PMID 11074500, PMID 11505412, PMID 15824741